Pathway figure: The one carbon (methyl group) metabolism in vivo
Paper: Prematurity and Programming Contribution of neonatal (NICU) interventions. Satish C Kalhan, et al. J Dev Orig Health Dis. ;4(2):121-133. PMC4115292, F1
Automatic matches of the figure's words to Homo sapiens gene names (unchecked): HLA-DRB1, GNMT, CBS

Caption: The one carbon (methyl group) metabolism in vivo. The interrelationship between folate and methionine metabolism and its regulation are displayed. As shown endogenous methyl groups originating from serine during its conversion to glycine are incorporated into the folate cycle to be transferred to homocysteine for the formation of methionine and ultimately s-adenosyl methionine (SAM), the universal methyl donor. The transfer of methyl groups is catalyzed by several different methyltransferases and result in the formation of s-adenosyl homocysteine (SAH) and methylated products of proteins, lipids, DNA, creatine, phosphotidyl choline etc. SAH is then hydrolyzed to form homocysteine. Homocysteine is the branch point of the methionine cycle, is either methylated back to methionine or participates in the transsulfuration pathway whereby the sulfhydryl group is transferred to serine to form cysteine. Cysteine is a component of the tripeptide, glutathione, the key intracellular antioxidant. The one carbon metabolism requires folate, vitamin B12 (B12), and vitamin B6 (B6). Homocysteine can lead to protein modification, induce inflammation, endothelial damage, thrombosis etc. The formation of SAM from methionine (catalyzed by methionine adenosyl transferase) is sensitive to reactive oxygen injury (ROS) (-). Transsulfuration is regulated by change in redox state in addition to by hormones such as insulin and glucagon. Thus at the time of birth both transmethylation and transsulfuration can be effected by the rapid change in redox, by the increased generation of ROS and by the birth associated acute surges in several hormones.
